MIR373 (microRNA 373)
Signalling relations curated in SPIKE. Organism: Homo sapiens.

Downstream: MIR373 inhibits (-) RECK. Luciferase activity assay [Loayza-Puch 2010, PMID 20154725]
Downstream: MIR373 inhibits (-) RAD52 by mrna stability [Wan 2011, PMID 21741842] [Crosby 2009, PMID 19141645]
Downstream: MIR373 inhibits (-) RAD23B by mrna stability [Wan 2011, PMID 21741842] [Crosby 2009, PMID 19141645]
Downstream: MIR373 inhibits (-) CD44. activity assay [Huang 2008, PMID 18193036]
Downstream: MIR373 inhibits (-) LATS2 [Voorhoeve 2006, PMID 16564011]